Reaction: Reduced acceptor (MNXM1102420) + NH4(+) (MNXM729302) + glycolaldehyde (MNXM734590) = ethanolamine (MNXM218) + Acceptor (MNXM8975) + H2O (WATER)
Not balanced or not checked.
Compounds:
- Reduced acceptor (MNXM1102420; sabiorkM:3063)
- NH4(+) (MNXM729302; chebi:28938), H4N, charge 1, SMILES [H][N+]([H])([H])[H]
- glycolaldehyde (MNXM734590; chebi:17071), C2H4O2, charge 0, SMILES O=CCO
- ethanolamine (MNXM218; chebi:57603), C2H8NO, charge 1, SMILES [NH3+]CCO
- Acceptor (MNXM8975; keggC:C00028)
- H2O (WATER; mnx:WATER), H2O, charge 0, SMILES [H]O[H]

The same reaction in each source database:
- SABIO-RK: H2O + Ethanolamine + Acceptor = NH3 + Glycolaldehyde + Reduced acceptor

Names: methylamine dehydrogenase (amicyanin)
EC numbers: 1.4.9.1 (methylamine dehydrogenase (amicyanin))
Source identifiers: SABIO-RK 9690
MetaNetX MNXR133915
